ModelSEED biochemistry: compounds

3alpha,20alpha-dihydroxy-5beta-pregnane 3-O-(beta-D-glucuronate) (cpd39592): formula C27H43O8, charge -1; SMILES C[C@H](O)[C@H]1CC[C@H]2[C@@H]3CC[C@@H]4C[C@H](O[C@@H]5O[C@H](C(=O)[O-])[C@@H](O)[C@H](O)[C@H]5O)CC[C@]4(C)[C@H]3CC[C@]12C; InChIKey ZFFFJLDTCLJDHL-JQYCEVDMSA-M; ChEBI 178102; reaction: 3-phosphoadenylylsulfate + 3alpha,20alpha-dihydroxy-5beta-pregnane 3-O-(beta-D-glucuronate) <=> Adenosine 3-5-bisphosphate + H+ + 3alpha,20alpha-dihydroxy-5beta-pregnane 3-O-(3-sulfo-beta-D-glucuronate) (rxn56575)
3alpha,20alpha-dihydroxy-5beta-pregnane 3-O-(3-sulfo-beta-D-glucuronate) (cpd39593): formula C27H42O11S, charge -2; SMILES C[C@H](O)[C@H]1CC[C@H]2[C@@H]3CC[C@@H]4C[C@H](O[C@@H]5O[C@H](C(=O)[O-])[C@@H](O)[C@H](OS(=O)(=O)[O-])[C@H]5O)CC[C@]4(C)[C@H]3CC[C@]12C; InChIKey DZRVFQXQIDBRQP-GYDHMEJXSA-L; ChEBI 178103; reaction: 3-phosphoadenylylsulfate + 3alpha,20alpha-dihydroxy-5beta-pregnane 3-O-(beta-D-glucuronate) <=> Adenosine 3-5-bisphosphate + H+ + 3alpha,20alpha-dihydroxy-5beta-pregnane 3-O-(3-sulfo-beta-D-glucuronate) (rxn56575)
testosterone 17-O-(3-sulfo-beta-D-glucuronate) (cpd39594): formula C25H34O11S, charge -2; SMILES C[C@]12CC[C@H]3[C@@H](CC=C4CC(=O)CC[C@@]43C)[C@@H]1CC[C@@H]2O[C@@H]1O[C@H](C(=O)[O-])[C@@H](O)[C@H](OS(=O)(=O)[O-])[C@H]1O; InChIKey JTPCGKXKRDJNFC-PXSSYGRGSA-L; ChEBI 178104; reaction: 3-phosphoadenylylsulfate + Testosterone glucuronide <=> Adenosine 3-5-bisphosphate + H+ + testosterone 17-O-(3-sulfo-beta-D-glucuronate) (rxn56576)
3beta-androst-5-en-17-one 3-O-(beta-D-glucuronate) (cpd39595): formula C25H35O8, charge -1; SMILES C[C@]12CC[C@H](O[C@@H]3O[C@H](C(=O)[O-])[C@@H](O)[C@H](O)[C@H]3O)CC1=CC[C@@H]1[C@@H]2CC[C@]2(C)C(=O)CC[C@@H]12; InChIKey GLONBVCUAVPJFV-PCDHEYSGSA-M; ChEBI 178105; reaction: 3-phosphoadenylylsulfate + 3beta-androst-5-en-17-one 3-O-(beta-D-glucuronate) <=> Adenosine 3-5-bisphosphate + H+ + 3beta-androst-5-en-17-one 3-O-(3-sulfo-beta-D-glucuronate) (rxn56577)
3beta-androst-5-en-17-one 3-O-(3-sulfo-beta-D-glucuronate) (cpd39596): formula C25H34O11S, charge -2; SMILES C[C@]12CC[C@H](O[C@@H]3O[C@H](C(=O)[O-])[C@@H](O)[C@H](OS(=O)(=O)[O-])[C@H]3O)CC1=CC[C@@H]1[C@@H]2CC[C@]2(C)C(=O)CC[C@@H]12; InChIKey TWXJVJRXDDFULE-FLCQFZNTSA-L; ChEBI 178106; reaction: 3-phosphoadenylylsulfate + 3beta-androst-5-en-17-one 3-O-(beta-D-glucuronate) <=> Adenosine 3-5-bisphosphate + H+ + 3beta-androst-5-en-17-one 3-O-(3-sulfo-beta-D-glucuronate) (rxn56577)
3alpha,17alpha-dihydroxy-5beta-androstane-11-one-17beta-carboxylate 3-O-(beta-D-glucuronate) (cpd39597): formula C26H36O11, charge -2; SMILES C[C@]12CC[C@@H](O[C@@H]3O[C@H](C(=O)[O-])[C@@H](O)[C@H](O)[C@H]3O)C[C@H]1CC[C@@H]1[C@@H]2C(=O)C[C@@]2(C)[C@H]1CC[C@]2(O)C(=O)[O-]; InChIKey DUGCRLFACJHMID-KIFSAKCFSA-L; ChEBI 178107; reaction: 3-phosphoadenylylsulfate + 3alpha,17alpha-dihydroxy-5beta-androstane-11-one-17beta-carboxylate 3-O-(beta-D-glucuronate) <=> Adenosine 3-5-bisphosphate + H+ + 3alpha,17alpha-dihydroxy-5beta-androstane-11-one-17beta-carboxylate 3-O-(3-sulfo-beta-D-glucuronate) (rxn56578)
3alpha,17alpha-dihydroxy-5beta-androstane-11-one-17beta-carboxylate 3-O-(3-sulfo-beta-D-glucuronate) (cpd39598): formula C26H35O14S, charge -3; SMILES C[C@]12CC[C@@H](O[C@@H]3O[C@H](C(=O)[O-])[C@@H](O)[C@H](OS(=O)(=O)[O-])[C@H]3O)C[C@H]1CC[C@@H]1[C@@H]2C(=O)C[C@@]2(C)[C@H]1CC[C@]2(O)C(=O)[O-]; InChIKey SZRSGILSSQWABQ-GVGHDQGYSA-K; ChEBI 178108; reaction: 3-phosphoadenylylsulfate + 3alpha,17alpha-dihydroxy-5beta-androstane-11-one-17beta-carboxylate 3-O-(beta-D-glucuronate) <=> Adenosine 3-5-bisphosphate + H+ + 3alpha,17alpha-dihydroxy-5beta-androstane-11-one-17beta-carboxylate 3-O-(3-sulfo-beta-D-glucuronate) (rxn56578)
3alpha-hydroxyetiocholan-17-one 3-O-(3-sulfo-beta-D-glucuronate) (cpd39600): formula C25H36O11S, charge -2; SMILES C[C@]12CC[C@@H](O[C@@H]3O[C@H](C(=O)[O-])[C@@H](O)[C@H](OS(=O)(=O)[O-])[C@H]3O)C[C@H]1CC[C@@H]1[C@@H]2CC[C@]2(C)C(=O)CC[C@@H]12; InChIKey DQNZSFSAXYWEPI-OCDJPEPRSA-L; ChEBI 178198; reaction: 3-phosphoadenylylsulfate + Etiocholan-3alpha-ol-17-one 3-glucuronide <=> Adenosine 3-5-bisphosphate + H+ + 3alpha-hydroxyetiocholan-17-one 3-O-(3-sulfo-beta-D-glucuronate) (rxn56581)
dihydrozeatin (cpd39602): formula C10H15N5O, charge 0; SMILES C[C@@H](CO)CCNc1ncnc2[nH]cnc12; InChIKey XXFACTAYGKKOQB-SSDOTTSWSA-N; synonyms (2R)-2-methyl-4-(7H-purin-6-ylamino)butan-1-ol; 2-methyl-4-(9H-purin-6-ylamino)butan-1-ol; N(6)-(4-hydroxyisopentanyl)adenine; ChEBI 17874; reaction: NADPH + H+ + zeatin => NADP + dihydrozeatin (rxn48780)
an alkyl cinnamate (cpd39604): formula C9H7O2R, charge 0; SMILES *OC(=O)C=Cc1ccccc1; synonyms alkyl 3-phenylacrylate; alkyl cinnamates; ChEBI 17958; reaction: Alcohol + trans-Cinnamoyl beta-D-glucoside <=> beta-D-Glucose + an alkyl cinnamate (rxn49553)
an N-acyl-D-mannosaminolactone (cpd39605): formula C7H10NO6R, charge 0; SMILES *C(=O)N[C@@H]1C(=O)O[C@H](CO)[C@@H](O)[C@@H]1O; ChEBI 17970; reaction: NAD + an N-acyl-D-mannosamine <=> NADH + H+ + an N-acyl-D-mannosaminolactone (rxn48689)
D-hamamelose (cpd39606): formula C6H12O6, charge 0; SMILES O=CC(O)(CO)[C@H](O)[C@H](O)CO; InChIKey ZGVNGXVNRCEBDS-HSUXUTPPSA-N; synonyms 2-C-(hydroxymethyl)-D-ribose; 2-C-Hydroxymethyl-D-ribose; ChEBI 18004; reaction: ATP + D-hamamelose <=> ADP + H+ + D-hamamelose 2'-phosphate (rxn49506)
4-methylsulfanylbutyl isothionate (cpd39607): formula C6H11NS2, charge 0; SMILES CSCCCCN=C=S; InChIKey IHQDGXUYTSZGOG-UHFFFAOYSA-N; synonyms 1-isothiocyanato-4-methylsulanylbutane; ChEBI 180130; reaction: 2-[4-(methylsulfanyl)butyl]-thiohydroximate-O-sulfate => Sulfate + 4-methylsulfanylbutyl isothionate (rxn56692)
PF1022A (cpd39608): formula C52H76N4O12, charge 0; SMILES CC(C)C[C@H]1C(=O)O[C@H](Cc2ccccc2)C(=O)N(C)[C@@H](CC(C)C)C(=O)O[C@H](C)C(=O)N(C)[C@@H](CC(C)C)C(=O)O[C@H](Cc2ccccc2)C(=O)N(C)[C@@H](CC(C)C)C(=O)O[C@H](C)C(=O)N1C; InChIKey YJNUXGPXJFAUQJ-LYWANRAQSA-N; ChEBI 180461; reaction: 8 ATP + 4 S-Adenosyl-L-methionine + 4 L-Leucine + 2 D-Lactate + 2 PLCT => 8 PPi + 8 AMP + 4 S-Adenosyl-homocysteine + 8 H+ + PF1022A (rxn56588)
PF1022B (cpd39609): formula C64H84N4O12, charge 0; SMILES CC(C)C[C@H]1C(=O)O[C@H](Cc2ccccc2)C(=O)N(C)[C@@H](CC(C)C)C(=O)O[C@H](Cc2ccccc2)C(=O)N(C)[C@@H](CC(C)C)C(=O)O[C@H](Cc2ccccc2)C(=O)N(C)[C@@H](CC(C)C)C(=O)O[C@H](Cc2ccccc2)C(=O)N1C; InChIKey ILQZHPWFOWCYND-SQZSLCRCSA-N; ChEBI 180462; reaction: 8 ATP + 4 S-Adenosyl-L-methionine + 4 L-Leucine + 4 PLCT => 8 PPi + 8 AMP + 4 S-Adenosyl-homocysteine + 8 H+ + PF1022B (rxn56591)
PF1022C (cpd39610): formula C58H80N4O12, charge 0; SMILES CC(C)C[C@H]1C(=O)O[C@H](Cc2ccccc2)C(=O)N(C)[C@@H](CC(C)C)C(=O)O[C@H](Cc2ccccc2)C(=O)N(C)[C@@H](CC(C)C)C(=O)O[C@H](Cc2ccccc2)C(=O)N(C)[C@@H](CC(C)C)C(=O)O[C@H](C)C(=O)N1C; InChIKey SJCUDFLMYKZDIG-WTJZDKHRSA-N; ChEBI 180463; reaction: 8 ATP + 4 S-Adenosyl-L-methionine + 4 L-Leucine + D-Lactate + 3 PLCT => 8 PPi + 8 AMP + 4 S-Adenosyl-homocysteine + 8 H+ + PF1022C (rxn56592)
PF1022D (cpd39611): formula C46H72N4O12, charge 0; SMILES CC(C)C[C@H]1C(=O)O[C@H](C)C(=O)N(C)[C@@H](CC(C)C)C(=O)O[C@H](Cc2ccccc2)C(=O)N(C)[C@@H](CC(C)C)C(=O)O[C@H](C)C(=O)N(C)[C@@H](CC(C)C)C(=O)O[C@H](C)C(=O)N1C; InChIKey MKIYOQCNSJBUEG-CRZGXZBZSA-N; synonyms PF-1022D; ChEBI 180464; reaction: 8 ATP + 4 S-Adenosyl-L-methionine + 4 L-Leucine + 3 D-Lactate + PLCT => 8 PPi + 8 AMP + 4 S-Adenosyl-homocysteine + 8 H+ + PF1022D (rxn56593)
PF1022F (cpd39612): formula C40H68N4O12, charge 0; SMILES CC(C)C[C@H]1C(=O)O[C@H](C)C(=O)N(C)[C@@H](CC(C)C)C(=O)O[C@H](C)C(=O)N(C)[C@@H](CC(C)C)C(=O)O[C@H](C)C(=O)N(C)[C@@H](CC(C)C)C(=O)O[C@H](C)C(=O)N1C; InChIKey YTZVBUCDOMTKGC-AUQHPUDISA-N; ChEBI 180465; reaction: 8 ATP + 4 S-Adenosyl-L-methionine + 4 L-Leucine + 4 D-Lactate => 8 PPi + 8 AMP + 4 S-Adenosyl-homocysteine + 8 H+ + PF1022F (rxn56594)
(6R,7S)-2,2,6-trimethyl-10-methylenebicyclo[5.4.0]undec-1(11)-ene (cpd39613): formula C15H24, charge 0; SMILES C=C1C=C2[C@@H](CC1)[C@H](C)CCCC2(C)C; InChIKey UPQOJPOSKCDZFM-OLZOCXBDSA-N; ChEBI 180494; reaction: (2Z,6E)-Farnesyl diphosphate => PPi + (6R,7S)-2,2,6-trimethyl-10-methylenebicyclo[5.4.0]undec-1(11)-ene (rxn56610)
7-oxo-25-hydroxycholesterol (cpd39614): formula C27H44O3, charge 0; SMILES C[C@H](CCCC(C)(C)O)[C@H]1CC[C@H]2[C@@H]3C(=O)C=C4C[C@@H](O)CC[C@]4(C)[C@H]3CC[C@]12C; InChIKey NQBVGGWSAXBLBE-BYJKJZODSA-N; ChEBI 180497; reaction: NADPH + H+ + 7-oxo-25-hydroxycholesterol <=> NADP + 7beta-25-dihydroxycholesterol (rxn56614)
7beta-25-dihydroxycholesterol (cpd39615): formula C27H46O3, charge 0; SMILES C[C@H](CCCC(C)(C)O)[C@H]1CC[C@H]2[C@@H]3[C@@H](O)C=C4C[C@@H](O)CC[C@]4(C)[C@H]3CC[C@]12C; InChIKey BQMSKLCEWBSPPY-CGSQRZAOSA-N; ChEBI 180498; reaction: NADPH + H+ + 7-oxo-25-hydroxycholesterol <=> NADP + 7beta-25-dihydroxycholesterol (rxn56614)
piperonylate (cpd39616): formula C8H5O4, charge -1; SMILES O=C([O-])c1ccc2c(c1)OCO2; InChIKey VDVJGIYXDVPQLP-UHFFFAOYSA-M; synonyms 1,3-benzodioxole-5-carboxylate; 1,3-dioxaindane-5-carboxylate; 3,4-(methylenedioxy)benzoate; 3,4-dioxymethylenebenzoate; 3,4-methylenedioxybenzoate; piperonylic acid anion; ChEBI 180537; reaction: ATP + NADPH + H+ + piperonylate <=> NADP + PPi + AMP + Piperonal (rxn56616)
globoside Forssman (d18:1(4E)) (cpd39617): formula C53H92N3O28R, charge 0; SMILES *C(=O)N[C@@H](CO[C@@H]1O[C@H](CO)[C@@H](O[C@@H]2O[C@H](CO)[C@H](O[C@@H]3O[C@H](CO)[C@H](O)[C@H](O[C@@H]4O[C@H](CO)[C@H](O)[C@H](O[C@@H]5O[C@H](CO)[C@H](O)[C@H](O)[C@H]5NC(C)=O)[C@H]4NC(C)=O)[C@H]3O)[C@H](O)[C@H]2O)[C@H](O)[C@H]1O)[C@H](O)/C=C/CCCCCCCCCCCCC; synonyms (Gal)2 (GalNAc)2 (Glc)1 (Cer)1; IV(3)GalNAcalpha-Gb4Cer; N-[(2S,3R,4E)-1-{[2-acetamido-2-deoxy-alpha-D-galactopyranosyl-(1->3)-2-acetamido-2-deoxy-beta-D-galactopyranosyl-(1->3)-alpha-D-galactopyranosyl-(1->4)-beta-D-galactopyranosyl-(1->4)-beta-D-glucopyranosyl]oxy}-3-hydroxyoctadec-4-en-2-yl]alkanamide; N-acetyl-alpha-D-galactosaminyl-(1->3)-N-acetyl-beta-D-galactosaminyl-(1->3)-alpha-D-galactosyl-(1->4)-beta-D-galactosyl-(1->4)-beta-D-glucosylceramides; alpha-D-GalNAc-(1->3)-beta-D-GalNAc-(1->3)-alpha-D-Gal-(1->4)-beta-D-Gal-(1->4)-beta-D-Glc(1<->1)Cer; ChEBI 18056; reaction: Globoside + UDP-GalNAc <=> UDP + H+ + globoside Forssman (d18:1(4E)) (rxn49461)
(3S)-1,2-diazinane-3-carboxylate (cpd39618): formula C5H10N2O2, charge 0; SMILES O=C([O-])[C@@H]1CCCN[NH2+]1; InChIKey BZIBRGSBQKLEDC-BYPYZUCNSA-N; ChEBI 180656; reaction: N5-hydroxy-L-ornithine => H2O + (3S)-1,2-diazinane-3-carboxylate (rxn56553)
N-amidino-(2R)-hydroxypyrrolidine (cpd39628): formula C5H12N3O, charge 1; SMILES NC(=[NH2+])N1CCC[C@H]1O; InChIKey TYEGCDAQOQXVAF-SCSAIBSYSA-O; ChEBI 180910; reaction: H2O + O2 + Agmatine => NH3 + H2O2 + N-amidino-(2R)-hydroxypyrrolidine (rxn56674)
N-(2-carboxyethyl)putrescine (cpd39629): formula C7H17N2O2, charge 1; SMILES [NH3+]CCCC[NH2+]CCC(=O)[O-]; InChIKey BTSHXVLJDRJCMM-UHFFFAOYSA-O; ChEBI 180912; reaction: H2O + NAD + N-(4-aminobutyl)-3-aminopropanal => NADH + 2 H+ + N-(2-carboxyethyl)putrescine (rxn56675)
N-(2-carboxyethyl)spermidine (cpd39630): formula C10H25N3O2, charge 2; SMILES [NH3+]CCC[NH2+]CCCC[NH2+]CCC(=O)[O-]; InChIKey JQNGEJIUZQDHIS-UHFFFAOYSA-P; ChEBI 180913; reaction: H2O + NAD + spermine monoaldehyde <=> NADH + 2 H+ + N-(2-carboxyethyl)spermidine (rxn56676)
allyl thiocyanate (cpd39632): formula C4H5NS, charge 0; SMILES C=CCSC#N; InChIKey IFVYHJRLWCUVBB-UHFFFAOYSA-N; synonyms prop-2-enylthiocyanate; MetaCyc CPD-24918; ChEBI 183082; reaction: 2-propenyl-thiohydroximate-O-sulfate => Sulfate + allyl thiocyanate (rxn56691)
(omega-1)-methyl-3-oxo-fatty acyl-CoA (cpd39633): formula C28H42N7O18P3RS, charge -4; SMILES CC(C)*CC(=O)CC(=O)SCCNC(=O)CCNC(=O)[C@H](O)C(C)(C)COP(=O)([O-])OP(=O)([O-])OC[C@H]1O[C@@H](n2cnc3c(N)ncnc32)[C@H](O)[C@@H]1OP(=O)([O-])[O-]; synonyms (omega-1)-methyl-3-keto-fatty acyl-CoA(4-); 3-oxo-(omega-1)-methyl acyl-CoA(4-); 3-oxo-(omega-1)-methyl fatty acyl-CoA(4-); ChEBI 183086; reaction: NADP + (omega-1)-methyl-(3R)-hydroxy-fatty acyl-CoA <=> NADPH + H+ + (omega-1)-methyl-3-oxo-fatty acyl-CoA (rxn56679)